Polyisoprenoid Biosynthesis in Acetobacter pomorum
Subsystem of Ankrah2021 - Genome scale metabolic model of Drosophila gut microbe Acetobacter pomorum (BioModels MODEL2002040003), a genome-scale metabolic model of Acetobacter pomorum. It holds 2 reactions and 2 genes.

1. Undecaprenyl diphosphate synthase (UDCPDPS), EC 2.5.1.31
   Farnesyl diphosphate + 8 Isopentenyl diphosphate → 8 Diphosphate + Undecaprenyl diphosphate  (cytoplasm)
   Genes: ApDm4_2667

2. Undecaprenyl-diphosphatase (UDCPDP), EC 3.6.1.27
   H2O + Undecaprenyl diphosphate → H+ + Phosphate + Undecaprenyl phosphate  (cytoplasm)
   Genes: ApDm4_0681

Genes: ApDm4_2667, ApDm4_0681